Organism: Listeria monocytogenes serotype 4b (strain F2365)

Member: D-alanine--D-alanine ligase, gene ddl (LMOf2365_0872), UniProt Q721W2, EC 6.3.2.4
  2 D-alanine + ATP = D-alanyl-D-alanine + ADP + phosphate + H(+) [RHEA:11224]
  Cofactors: Mg(2+), Mn(2+)
  Location: Cytoplasm
  Evidence for the pathway: by sequence model
Member: Phospho-N-acetylmuramoyl-pentapeptide-transferase, gene mraY (LMOf2365_2069), UniProt Q71XX6, EC 2.7.8.13
  UDP-N-acetyl-alpha-D-muramoyl-L-alanyl-gamma-D-glutamyl-meso-2,6-diaminopimeloyl-D-alanyl-D-alanine + di-trans,octa-cis-undecaprenyl phosphate = di-trans,octa-cis-undecaprenyl diphospho-N-acetyl-alpha-D-muramoyl-L-alanyl-D-glutamyl-meso-2,6-diaminopimeloyl-D-alanyl-D-alanine + UMP [RHEA:28386]
  Cofactors: Mg(2+)
  Location: Cell membrane; Multi-pass membrane protein
  Evidence for the pathway: by sequence model
Member: UDP-N-acetylglucosamine 1-carboxyvinyltransferase 1, gene murA1 (LMOf2365_2499), UniProt Q71WQ2, EC 2.5.1.7
  phosphoenolpyruvate + UDP-N-acetyl-alpha-D-glucosamine = UDP-N-acetyl-3-O-(1-carboxyvinyl)-alpha-D-glucosamine + phosphate [RHEA:18681]
  Location: Cytoplasm
  Evidence for the pathway: by sequence model
Member: UDP-N-acetylglucosamine 1-carboxyvinyltransferase 2, gene murA2 (LMOf2365_2524), UniProt Q71WM7, EC 2.5.1.7
  phosphoenolpyruvate + UDP-N-acetyl-alpha-D-glucosamine = UDP-N-acetyl-3-O-(1-carboxyvinyl)-alpha-D-glucosamine + phosphate [RHEA:18681]
  Location: Cytoplasm
  Evidence for the pathway: by sequence model
Member: UDP-N-acetylenolpyruvoylglucosamine reductase, gene murB (LMOf2365_1439), UniProt Q71ZQ0, EC 1.3.1.98
  UDP-N-acetyl-alpha-D-muramate + NADP(+) = UDP-N-acetyl-3-O-(1-carboxyvinyl)-alpha-D-glucosamine + NADPH + H(+) [RHEA:12248]
  Cofactors: FAD
  Location: Cytoplasm
  Function: Cell wall formation.
  Evidence for the pathway: by sequence model
Member: UDP-N-acetylmuramate--L-alanine ligase, gene murC (LMOf2365_1627), UniProt Q71Z62, EC 6.3.2.8
  UDP-N-acetyl-alpha-D-muramate + L-alanine + ATP = UDP-N-acetyl-alpha-D-muramoyl-L-alanine + ADP + phosphate + H(+) [RHEA:23372]
  Location: Cytoplasm
  Evidence for the pathway: by sequence model
Member: UDP-N-acetylmuramoylalanine--D-glutamate ligase, gene murD (LMOf2365_2068), UniProt Q71XX7, EC 6.3.2.9
  UDP-N-acetyl-alpha-D-muramoyl-L-alanine + D-glutamate + ATP = UDP-N-acetyl-alpha-D-muramoyl-L-alanyl-D-glutamate + ADP + phosphate + H(+) [RHEA:16429]
  Location: Cytoplasm
  Evidence for the pathway: by sequence model
Member: UDP-N-acetylmuramoyl-L-alanyl-D-glutamate--2,6-diaminopimelate ligase, gene murE (LMOf2365_2070), UniProt Q71XX5, EC 6.3.2.13
  UDP-N-acetyl-alpha-D-muramoyl-L-alanyl-D-glutamate + meso-2,6-diaminopimelate + ATP = UDP-N-acetyl-alpha-D-muramoyl-L-alanyl-gamma-D-glutamyl-meso-2,6-diaminopimelate + ADP + phosphate + H(+) [RHEA:23676]
  Cofactors: Mg(2+)
  Location: Cytoplasm
  Function: Catalyzes the addition of meso-diaminopimelic acid to the nucleotide precursor UDP-N-acetylmuramoyl-L-alanyl-D-glutamate (UMAG) in the biosynthesis of bacterial cell-wall peptidoglycan.
  Evidence for the pathway: by sequence model
Member: UDP-N-acetylglucosamine--N-acetylmuramyl-(pentapeptide) pyrophosphoryl-undecaprenol N-acetylglucosamine transferase, gene murG (LMOf2365_2067), UniProt Q71XX8, EC 2.4.1.227
  di-trans,octa-cis-undecaprenyl diphospho-N-acetyl-alpha-D-muramoyl-L-alanyl-D-glutamyl-meso-2,6-diaminopimeloyl-D-alanyl-D-alanine + UDP-N-acetyl-alpha-D-glucosamine = di-trans,octa-cis-undecaprenyl diphospho-[N-acetyl-alpha-D-glucosaminyl-(1->4)]-N-acetyl-alpha-D-muramoyl-L-alanyl-D-glutamyl-meso-2,6-diaminopimeloyl-D-alanyl-D-alanine + UDP + H(+) [RHEA:31227]
  Location: Cell membrane; Peripheral membrane protein; Cytoplasmic side
  Function: Cell wall formation. Catalyzes the transfer of a GlcNAc subunit on undecaprenyl-pyrophosphoryl-MurNAc-pentapeptide (lipid intermediate I) to form undecaprenyl-pyrophosphoryl-MurNAc-(pentapeptide)GlcNAc (lipid intermediate II).
  Evidence for the pathway: by sequence model
Member: Glutamate racemase, gene murI (LMOf2365_1246), UniProt Q720J2, EC 5.1.1.3
  L-glutamate = D-glutamate [RHEA:12813]
  Evidence for the pathway: by sequence model

Pathway: peptidoglycan biosynthesis (cell wall biogenesis) in Listeria monocytogenes serotype 4b (strain F2365).
